MNXR132841: cytokinin dehydrogenase

Reaction: Reduced acceptor + benzaldehyde + AMP = 6-Benzylaminopurine riboside monophosphate + ubiquinone-0 + H2O
Not balanced or not checked.
Compounds:
- Reduced acceptor (MNXM1102420; sabiorkM:3063)
- benzaldehyde (MNXM371; chebi:17169), C7H6O, charge 0, SMILES O=CC1=CC=CC=C1
- AMP (MNXM728294; chebi:456215), C10H12N5O7P, charge -2, SMILES NC1=NC=NC2=C1N=CN2[C@@H]1O[C@H](COP(=O)([O-])[O-])[C@@H](O)[C@H]1O
- 6-Benzylaminopurine riboside monophosphate (MNXM166623; sabiorkM:20041)
- ubiquinone-0 (MNXM7858; chebi:27906), C9H10O4, charge 0, SMILES COC1=C(OC)C(=O)C(C)=CC1=O
- H2O (WATER; mnx:WATER), H2O, charge 0, SMILES [H]O[H]
EC numbers: 1.5.99.12 (cytokinin dehydrogenase)

The same reaction in each source database:
- SABIO-RK 6639: H2O + 2,3-Dimethoxy-5-methyl-1,4-benzoquinone + 6-Benzylaminopurine riboside monophosphate = AMP + Benzaldehyde + Reduced acceptor
